A lipid-related gene of Arabidopsis thaliana (LIPID MAPS Proteome Database).

EC Number: 2.1.1.103
Catalytic Activity: S-adenosyl-L-methionine + ethanolamine phosphate = S-adenosyl-L-homocysteine + N-methylethanolamine phosphate. {ECO:0000255 PROSITE-ProRule:PRU00915}.
Function: Catalyzes N-methylation of phosphoethanolamine, phosphomonomethylethanolamine and phosphodimethylethanolamine, the three methylation steps required to convert phosphoethanolamine to phosphocholine. {ECO:0000250}.
Pathway: Phospholipid metabolism; phosphatidylcholine biosynthesis; phosphocholine from phosphoethanolamine: step 1/1.
Similarity: Belongs to the class I-like SAM-binding methyltransferase superfamily. PEAMT family. {ECO:0000255 PROSITE- ProRule:PRU00915}.
Subcellular Location: Cytoplasm {ECO:0000250}.
KEGG pathways: Glycerophospholipid metabolism
BioCyc pathways: phosphatidylcholine biosynthesis III; phosphatidylcholine biosynthesis IV; superpathway of phosphatidylcholine biosynthesis
GO function: phosphoethanolamine N-methyltransferase activity (IEA)
GO process: phosphatidylcholine biosynthetic process (IEA)
GO component: cytoplasm (IEA)
Domains: Methyltransferase domain; Phosphoethanolamine N-methyltransferase; S-adenosyl-L-methionine-dependent methyltransferase

Together, these records describe AT1G73600, putative phosphoethanolamine N-methyltransferase 3 (Arabidopsis thaliana).